Insigs
Signalling relations curated in SPIKE. Organism: Homo sapiens.

- Family with members: INSIG1, INSIG2
- Member of: Insig/Scap/SREBP (complex)